Organism: Pseudomonas aeruginosa PAO1
General function: tRNA methylthiolation
Specific function: Catalyzes the methylthiolation of N6-(dimethylallyl)adenosine (i(6)A), leading to the formation of 2-methylthio-N6-(dimethylallyl)adenosine (ms(2)i(6)A) at position 37 in tRNAs that read codons beginning with uridine.

Metabolites:
5'-Deoxyadenosine; L-Methionine; S-Adenosylhomocysteine; S-Adenosylmethionine

Gene Ontology:
Function: 4 iron, 4 sulfur cluster binding; cytoplasm; iron ion binding; N6-isopentenyladenosine methylthiotransferase activity; tRNA methylation; tRNA methylthiolation

Protein: tRNA-2-methylthio-N(6)-dimethylallyladenosine synthase (miaB, PA3980)